MNXR143769: flavonol 3-O-glucosyltransferase

Reaction: UDP (MNXM1102128) + H(+) (MNXM1) + a flavonol-3-O-beta-D-glucoside (MNXM728227) = UDP-alpha-D-glucose (MNXM1364019) + a flavonol (MNXM737530)
Mass and charge balanced.
EC numbers: 2.4.1.91 (flavonol 3-O-glucosyltransferase)

The same reaction in each source database:
- MetaCyc FLAVONOL-3-O-GLUCOSYLTRANSFERASE-RXN: UDP-alpha-D-glucose + a flavonol => UDP + a flavonol-3-O-beta-D-glucoside + H+
